Organism: Homo sapiens
Source: CollecTRI
Content: signed transcription factor to target gene interactions collected from curated and text-mined resources

Activated targets (4):
- CDKN1A (cyclin dependent kinase inhibitor 1A): ExTRI, NTNU curated; PMID 22206000
- GLI1 (GLI family zinc finger 1): GEREDB; PMID 15793308
- GLI2 (GLI family zinc finger 2): GEREDB; PMID 15793308
- NKX3-2 (NK3 homeobox 2): ExTRI, GOA; PMID 15024065

Repressed targets (2):
- FOXC2 (forkhead box C2): GEREDB; PMID 19782461
- FOXC1 (forkhead box C1): GEREDB; PMID 19782461

Targets with no sign in the literature, counted as activated by default (2):
- CDKN2A (cyclin dependent kinase inhibitor 2A): ExTRI; PMID 22206000
- EYA2 (EYA transcriptional coactivator and phosphatase 2): ExTRI; PMID 21078671

Transcription factor: MEOX1 (mesenchyme homeobox 1)
